appl1 (ZFIN:ZDB-GENE-081016-1)
Organism: Danio rerio
Type: Gene Ontology causal activity model

Annotated activities:
- appl1 has protein binding [physical interaction: PMID 18455989]
Other statements:
- appl1 (located in early endosome) [direct assay: PMID 18455989]
- appl1 (located in endosome) [genetic interaction: PMID 18455989]